Sphingolipid metabolism in Pan troglodytes (Chimpanzee)

Class: Sphingolipid metabolism

Member: Lysosomal acid glucosylceramidase, gene GBA1, UniProt Q9BDT0, EC 3.2.1.45, 2.4.1.-, 3.2.1.-, 3.2.1.46
  a beta-D-glucosyl-(1<->1')-N-acylsphing-4-enine + H2O => an N-acylsphing-4-enine + D-glucose [RHEA:13269]
  a beta-D-galactosyl-(1<->1')-N-acylsphing-4-enine + H2O => D-galactose + an N-acylsphing-4-enine [RHEA:14297]
  cholesteryl 3-beta-D-glucoside + H2O => cholesterol + D-glucose [RHEA:11956]
  a beta-D-glucosyl-(1<->1')-N-acylsphing-4-enine + cholesterol <=> cholesteryl 3-beta-D-glucoside + an N-acylsphing-4-enine [RHEA:58264]
  beta-D-glucosyl-N-(9Z-octadecenoyl)-sphing-4E-enine + cholesterol <=> N-(9Z-octadecenoyl)-sphing-4-enine + cholesteryl 3-beta-D-glucoside [RHEA:58324]
  beta-D-glucosyl-N-octanoylsphing-4E-enine + cholesterol <=> N-octanoylsphing-4-enine + cholesteryl 3-beta-D-glucoside [RHEA:70303]
  beta-D-glucosyl-N-dodecanoylsphing-4-enine + cholesterol <=> N-dodecanoylsphing-4-enine + cholesteryl 3-beta-D-glucoside [RHEA:70307]
  beta-D-glucosyl-(1<->1)-N-octadecanoylsphing-4-enine + cholesterol <=> cholesteryl 3-beta-D-glucoside + N-octadecanoylsphing-4-enine [RHEA:70311]
  beta-D-glucosyl-(1<->1')-N-(15Z-tetracosenoyl)-sphing-4-enine + cholesterol <=> N-(15Z-tetracosenoyl)-sphing-4-enine + cholesteryl 3-beta-D-glucoside [RHEA:70315]
  a beta-D-galactosyl-(1<->1')-N-acylsphing-4-enine + cholesterol <=> cholesteryl 3-beta-D-galactoside + an N-acylsphing-4-enine [RHEA:70235]
  1-(beta-D-galactosyl)-N-dodecanoylsphing-4-enine + cholesterol <=> cholesteryl 3-beta-D-galactoside + N-dodecanoylsphing-4-enine [RHEA:70255]
  a beta-D-xylosyl-(1<->1')-N-acylsphing-4-enine + cholesterol => cholesteryl 3-beta-D-xyloside + an N-acylsphing-4-enine [RHEA:70239]
  beta-D-xylosyl-(1<->1')-N-(9Z-octadecenoyl)-sphing-4-enine + cholesterol => cholesteryl 3-beta-D-xyloside + N-(9Z-octadecenoyl)-sphing-4-enine [RHEA:70251]
  Location: Lysosome membrane; Peripheral membrane protein; Lumenal side
  Evidence for the pathway: by similarity
